TFPI2: innate immunity interactions
Curated in InnateDB. Organism: Homo sapiens.

RELA physically associates with TFPI2 promoter (physical association; TFPI2 DNA). chromatin immunoprecipitation assay, lymphoma cell line, PMID 12208876